Analysis of long non-coding RNAs and mRNAs in harvested kiwifruit in response to the yeast antagonist, Wickerhamomyces anomalus
Analysis of long non-coding RNAs and mRNAs in harvested kiwifruit in response to the yeast antagonist, Wickerhamomyces anomalus. Qianhua Zhao, et al. Comput Struct Biotechnol J. 2021;19:5589-5599. PMC8601023, F3

Target genes involved in plant hormone signal transduction path ways. In the rectangular box are the lncRNAs involved in the pathway and the predicted target genes.
